Relations between molecules in a Homo sapiens pathway from NCI Pathway Interaction Database.
Pathway Commons derived these pairs by rule from the database's reactions. Any PMIDs belong to those reactions, and may not test the pair.

sphingosine 1-phosphate affects GNA12, GNAI1, GNAI2, GNAI3, GNAO1, GNAZ, S1PR5; RHOA [PMID 9831565, 9854026, 11094076, 11150298, 12588974, 12689593 and 9 more].
Each of GNAI1, GNAI2, GNAI3, GNAO1, GNAZ, S1PR5 changes the state of RHOA [PMID 9831565, 11150298, 12689593, 15090462, 15304494, 15703400 and 3 more].
Found in complexes with one another: GNA12, S1PR5.
Found in complexes with one another: GNAI1, S1PR5.
Found in complexes with one another: GNAI2, S1PR5.
Found in complexes with one another: GNAI3, S1PR5.
Found in complexes with one another: GNAO1, S1PR5.
Found in complexes with one another: GNAZ, S1PR5.

Genes (8): GNA12, GNAI1, GNAI2, GNAI3, GNAO1, GNAZ, RHOA, S1PR5
Small molecules (1): sphingosine 1-phosphate

Pathway: S1P5 pathway